Mrpl42 (MGI:MGI:1333774)
Organism: Mus musculus
Type: Gene Ontology causal activity model

Other statements:
- Mrpl42 (located in mitochondrion) [PMID 18614015]